Organism: Homo sapiens

Regulation collected from pathway and interaction resources:
1. TNFSF10 (Tumor necrosis factor ligand superfamily member 10) activates [this gene product] [CellCall, CellChatDB, CellPhoneDB, CellTalkDB, Cui2007, DLRP, Fantom5, Guide2Pharma, HINT, HPMR, HPRD, ICELLNET, InnateDB, IntAct, KEGG-MEDICUS, Kirouac2010, Lit-BM-17, Macrophage, Ramilowski2015, SIGNOR, SPIKE, STRING, UniProt, Wang, connectomeDB2020, iTALK, scConnect; PMID 10549288, 15766588, 9082980, 9242610, 9311998, 9314565, 9325248, 9430226, 9613612, 10894160, 10894161, 19427028, 20103630, 26457518, 11239407, 12628743, 14585074, 15538968, 16189514]
2. COL2A1 (Collagen alpha-1(II) chain) acts on [this gene product] [CellTalkDB, Cellinker, Fantom5, HPRD, Ramilowski2015, SPIKE, connectomeDB2020, iTALK; PMID 9811967, 16189514]
3. BTK (Tyrosine-protein kinase BTK) acts on [this gene product] [Cellinker, HPRD, NetPath, PhosphoPoint, SPIKE, Wang; PMID 15007095]
4. MARCHF8 (E3 ubiquitin-protein ligase MARCHF8) inhibits [this gene product] [BioGRID, SIGNOR; PMID 23300075]
5. RIPK1 (Receptor-interacting serine/threonine-protein kinase 1) acts on [this gene product] [HPRD, PhosphoPoint, Wang; PMID 9430227]
6. TP53 (Cellular tumor antigen p53) activates [this gene product] [SPIKE, Wang; PMID 11382926]
7. Signalling regulators without a cited paper, each inhibits [this gene product]: TALDO1 [Wang]
8. RELA (Transcription factor p65) represses transcription of [this gene product] [ARACNe-GTEx, GEREDB, RegNetwork, TRED, TRRUST, DoRothEA confidence A; PMID 12615723, 21243522]
9. TP53 (Cellular tumor antigen p53) induces transcription of [this gene product] [DoRothEA-A, DoRothEA-reviews, ExTRI, HTRI, HTRIdb, KEGG, RegNetwork, TFactS, TRED, TRRUST, DoRothEA confidence A; PMID 11313989, 15289308]
10. AR (Androgen receptor) regulates transcription of [this gene product] [HTRIdb; PMID 20610535]
11. FOXP3 (Forkhead box protein P3) regulates transcription of [this gene product] [HTRIdb; PMID 20554955]
12. GLI3 (Transcription activator GLI3) represses transcription of [this gene product] [HTRI, HTRIdb, Pavlidis2021, DoRothEA confidence D; PMID 20562908]
13. HDAC1 (Histone deacetylase 1) represses transcription of [this gene product] [TRRUST; PMID 18408217]
14. JUN (Transcription factor Jun) induces transcription of [this gene product] [RegNetwork, TRED, TRRUST, DoRothEA confidence A; PMID 12082627]
15. NFKB1 (Nuclear factor NF-kappa-B p105 subunit) induces transcription of [this gene product] [ARACNe-GTEx, RegNetwork, TRED, TRRUST, DoRothEA confidence A; PMID 21243522]
16. RARA (Retinoic acid receptor alpha) induces transcription of [this gene product] [ExTRI, NTNU.Curated; PMID 21685476]
17. Transcription factors without a cited paper, each regulates transcription of [this gene product]: ETS1 [ARACNe-GTEx, PAZAR, RegNetwork, TRED, DoRothEA confidence A]
18. Binding partners, no direction known: ARAP1 [Lit-BM-17, SPIKE; PMID 18165900]; CD4 [HPRD, SPIKE; PMID 7650480, 16189514]; DAP3 [HPRD, Lit-BM-17, Wang; PMID 11376335]

Intercellular roles and location: adhesion, cell adhesion, cell surface, cell surface ligand, extracellular, intracellular, matrix adhesion, plasma membrane, plasma membrane transmembrane, receptor, transmembrane, transmembrane predicted
NetPath pathways: Kit Receptor

Target: TNFRSF10A
Identifier: O00220
Protein name: Tumor necrosis factor receptor superfamily member 10A